Copper
Daphnia magna, Comparative Toxicogenomics Database, MeSH D003300

Copper results in increased activity of protein:
- CAT (PMID 15907763)
